Redox Metabolism in Streptomyces coelicolor A3(2)
Subsystem of Sco-GEM, a genome-scale metabolic model of Streptomyces coelicolor A3(2). It holds 5 reactions and 8 genes.
The model file names no subsystems; reactions are grouped by the subsystem or pathway that their identifiers have in BiGG, VMH, KEGG or MetaCyc, so a group may be only a fragment of its pathway.

1. cys-1L-myo-inositol 2-deoxy-D-glucopyranoside synthase (CIGAMS), EC 6.3.1.13
   ATP + L-Cysteine + 1-O-(2-Amino-2-deoxy-alpha-D-glucopyranosyl)-1D-myo-inositol → AMP + 1-O-[2-(L-Cysteinamido)-2-deoxy-alpha-D-glucopyranosyl]-1D-myo-inositol + 2 H+ + Diphosphate  (cytoplasm)
   Genes: cysS [SCO1663]
   Evidence: PMID 16554727
   Rhea 26179; KEGG R09591; MetaNetX MNXR96721, MNXR113007

2. mycothiol reductase (nadp dependent) (MYCTR)
   H+ + Mycothione + NADPH → 2 mycothiol (reduced) + NADP+  (cytoplasm)
   KEGG R05716; MetaNetX MNXR101792, MNXR109780

3. Peroxidase (multiple substrates) (PRDX), EC 1.11.1.21
   Hydrogen peroxide + Methanol → Formaldehyde + 2 H2O  (cytoplasm)
   Genes: cpeB [SCO0560]
   Rhea 30694; KEGG R00602; MetaNetX MNXR103159

4. aldehyde dehydrogenase (formaldehyde, NAD) (ALDD1), EC 1.2.1.46
   Formaldehyde + H2O + NAD+ → Formate + 2 H+ + NADH  (cytoplasm)
   Genes: 2SCD60.21c [SCO4055]
   Rhea 16428; KEGG R00604; MetaNetX MNXR95732

5. cytochrome oxidase bd (menaquinol-9: 2 protons) (CYTBD2)
   2 H+ [cytoplasm] + Menaquinol 9 [cytoplasm] + 0.5 O2 [cytoplasm] → H2O [cytoplasm] + 2 H+ [extracellular] + Menaquinone 9 [cytoplasm]
   Genes: SCO7234 and G_SCO7235 [SCO7235] and qcrB3 [SCO7236] and SCC22.16c [SCO1934] and SCO7120
   Rhea 30262; KEGG R09492; MetaNetX MNXR112913, MNXR97032